Organism: Escherichia coli O6:H1 (strain CFT073 / ATCC 700928 / UPEC)

Sub-pathway: 5-amino-1-(5-phospho-D-ribosyl)imidazole from N(2)-formyl-N(1)-(5-phospho-D-ribosyl)glycinamide
Step 1 of 2: Phosphoribosylformylglycinamidine synthase, gene purL (c3080), UniProt Q8FF26, EC 6.3.5.3
  N(2)-formyl-N(1)-(5-phospho-beta-D-ribosyl)glycinamide + L-glutamine + ATP + H2O = 2-formamido-N(1)-(5-O-phospho-beta-D-ribosyl)acetamidine + L-glutamate + ADP + phosphate + H(+) [RHEA:17129]
  Location: Cytoplasm
  Function: Phosphoribosylformylglycinamidine synthase involved in the purines biosynthetic pathway. Catalyzes the ATP-dependent conversion of formylglycinamide ribonucleotide (FGAR) and glutamine to yield formylglycinamidine ribonucleotide (FGAM) and glutamate.
  Evidence for the pathway: by sequence model
Step 2 of 2: Phosphoribosylformylglycinamidine cyclo-ligase, gene purM (c3017), UniProt Q8FF72, EC 6.3.3.1
  2-formamido-N(1)-(5-O-phospho-beta-D-ribosyl)acetamidine + ATP = 5-amino-1-(5-phospho-beta-D-ribosyl)imidazole + ADP + phosphate + H(+) [RHEA:23032]
  Location: Cytoplasm
  Evidence for the pathway: by sequence model

Sub-pathway: 5-amino-1-(5-phospho-D-ribosyl)imidazole-4-carboxamide from 5-amino-1-(5-phospho-D-ribosyl)imidazole-4-carboxylate
Step 1 of 2: Phosphoribosylaminoimidazole-succinocarboxamide synthase, gene purC (c3004), UniProt P0A7D8, EC 6.3.2.6
  5-amino-1-(5-phospho-D-ribosyl)imidazole-4-carboxylate + L-aspartate + ATP = (2S)-2-[5-amino-1-(5-phospho-beta-D-ribosyl)imidazole-4-carboxamido]succinate + ADP + phosphate + 2 H(+) [RHEA:22628]
Step 2 of 2: Adenylosuccinate lyase, gene purB (c1510), UniProt P0AB90, EC 4.3.2.2
  N(6)-(1,2-dicarboxyethyl)-AMP => fumarate + AMP [RHEA:16853]
  (2S)-2-[5-amino-1-(5-phospho-beta-D-ribosyl)imidazole-4-carboxamido]succinate => 5-amino-1-(5-phospho-beta-D-ribosyl)imidazole-4-carboxamide + fumarate [RHEA:23920]

Sub-pathway: 5-formamido-1-(5-phospho-D-ribosyl)imidazole-4-carboxamide from 5-amino-1-(5-phospho-D-ribosyl)imidazole-4-carboxamide (10-formyl THF route)
Step 1 of 1: Bifunctional purine biosynthesis protein PurH, gene purH (c4964), UniProt Q8FB68, EC 2.1.2.3, 3.5.4.10
  (6R)-10-formyltetrahydrofolate + 5-amino-1-(5-phospho-beta-D-ribosyl)imidazole-4-carboxamide = 5-formamido-1-(5-phospho-D-ribosyl)imidazole-4-carboxamide + (6S)-5,6,7,8-tetrahydrofolate [RHEA:22192]
  IMP + H2O = 5-formamido-1-(5-phospho-D-ribosyl)imidazole-4-carboxamide [RHEA:18445]
  Evidence for the pathway: by sequence model

Sub-pathway: IMP from 5-formamido-1-(5-phospho-D-ribosyl)imidazole-4-carboxamide
Step 1 of 1: Bifunctional purine biosynthesis protein PurH, gene purH (c4964), UniProt Q8FB68, EC 2.1.2.3, 3.5.4.10
  (6R)-10-formyltetrahydrofolate + 5-amino-1-(5-phospho-beta-D-ribosyl)imidazole-4-carboxamide = 5-formamido-1-(5-phospho-D-ribosyl)imidazole-4-carboxamide + (6S)-5,6,7,8-tetrahydrofolate [RHEA:22192]
  IMP + H2O = 5-formamido-1-(5-phospho-D-ribosyl)imidazole-4-carboxamide [RHEA:18445]
  Evidence for the pathway: by sequence model

Sub-pathway: N(1)-(5-phospho-D-ribosyl)glycinamide from 5-phospho-alpha-D-ribose 1-diphosphate
Step 2 of 2: Phosphoribosylamine--glycine ligase, gene purD (c4963), UniProt Q8FB69, EC 6.3.4.13
  5-phospho-beta-D-ribosylamine + glycine + ATP = N(1)-(5-phospho-beta-D-ribosyl)glycinamide + ADP + phosphate + H(+) [RHEA:17453]
  Cofactors: Mg(2+), Mn(2+)
  Evidence for the pathway: by sequence model

Sub-pathway: formate from 10-formyl-5,6,7,8-tetrahydrofolate
Step 1 of 1: Formyltetrahydrofolate deformylase, gene purU (c1696), UniProt P0A440, EC 3.5.1.10
  (6R)-10-formyltetrahydrofolate + H2O = (6S)-5,6,7,8-tetrahydrofolate + formate + H(+) [RHEA:19833]
  Function: Catalyzes the hydrolysis of 10-formyltetrahydrofolate (formyl-FH4) to formate and tetrahydrofolate (FH4).
  Evidence for the pathway: by sequence model

Pathway: IMP biosynthesis via de novo pathway (purine metabolism) in Escherichia coli O6:H1 (strain CFT073 / ATCC 700928 / UPEC).
